# branched-chain 2-oxoacid:malonyl-[acyl-carrier protein] acyltransferase
KEGG reaction R13437

Equation:
4-Methyl-2-oxopentanoate + Malonyl-[acyl-carrier protein] + Protein N6-(lipoyl)lysine <=> 5-Methyl-3-oxohexanoyl-[acyl-carrier-protein] + [Protein]-N6-[(R)-dihydrolipoyl]-L-lysine + 2 CO2

Compounds:
CO2 (C00011, CO2)
4-Methyl-2-oxopentanoate (C00233, C6H10O3)
Malonyl-[acyl-carrier protein] (C01209, C3H3O3SR)
Protein N6-(lipoyl)lysine (C16237, C8H14NOS2R)
[Protein]-N6-[(R)-dihydrolipoyl]-L-lysine (C16832, C8H16NOS2R)
5-Methyl-3-oxohexanoyl-[acyl-carrier-protein] (C22368, C7H11O2SR)

Enzymes:
branched-chain 2-oxoacid:malonyl-[acyl-carrier protein] acyltransferase (EC 2.3.1.328)
